MNXR143382: Sink pe hs 16 0 18 1(c)

Reaction: Phosphatidylethanolamine (homo sapiens, C16:0, C18:1) (MNXM147589) [side 1] = Phosphatidylethanolamine (homo sapiens, C16:0, C18:1) (MNXM147589) [side 2]
Mass and charge balanced. Transport between compartments.
Compounds:
- Phosphatidylethanolamine (homo sapiens, C16:0, C18:1) (MNXM147589; biggM:pe_hs_16_0_18_1)

The same reaction in each source database:
- BiGG SK_pe_hs_16_0_18_1_c (Sink pe hs 16 0 18 1(c)): Phosphatidylethanolamine (homo sapiens, C16:0, C18:1) [model boundary] = Phosphatidylethanolamine (homo sapiens, C16:0, C18:1) [cytosol]
